SORD (Homo sapiens): relations recorded in Comparative Toxicogenomics Database
This database curates links between chemicals and genes. Its gene-to-gene pairs are inferred by rule, often only because both genes are linked to the same chemical, so the cited papers may not show a direct effect.

SORD catalyses a step that follows the step catalysed by AKR1B1 [PMID 1420136, 2112546, 2691249, 6870831, 8281941, 9823300 and 10 more]; FMR1 [PMID 27385396, 32367058].
SORD changes the state of CAPRIN1 [PMID 32367058, 33939924]; CCL2 [PMID 19158351, 32367058]; EIF4E [PMID 9545260, 32367058]; EIF4EBP1 [PMID 9545260, 32367058]; INS [PMID 23533474, 32367058]; NR2F1 [PMID 17992261, 32367058]; PAIP2 [PMID 12820898, 32367058]; PTK2 [PMID 32367058, 32730863]; SHBG [PMID 17992261, 32367058]; SLC2A5 [PMID 12820898, 32367058]; SNRNP200 [PMID 32367058, 33939924]; SOD1 [PMID 12626432, 32367058].
SORD controls consumption of D-glucitol [PMID 2691249, 6870831, 12962626, 14401391, 14965227, 32367058].
SORD controls production of D-glucitol [PMID 32367058]; fructose [PMID 32367058].
SORD has its expression controlled by INS [PMID 28628672]; NOG [PMID 27188386].
SORD has its state changed by OGA.
SORD is affected by 17beta-hydroxy-5alpha-androstan-3-one [PMID 29581250]; 2-methylcholine [PMID 21179406]; 3-isobutyl-1-methyl-7H-xanthine [PMID 28628672]; 4,4'-sulfonyldiphenol [PMID 28628672]; 7,9-dihydro-1H-purine-2,6,8(3H)-trione [PMID 30651350]; Copper [PMID 20971185]; Lactic Acid [PMID 30851411]; N(alpha)-methyl-L-tryptophan [PMID 31054353]; O-methyleugenol [PMID 32234424]; all-trans-retinoic acid [PMID 33167477]; benzo[a]pyrene [PMID 26238291, 27901495, 32234424]; bicalutamide [PMID 15790403]; bisphenol A [PMID 28628672, 34186270]; bisphenol F [PMID 28628672]; butanal [PMID 26079696]; cadmium dichloride [PMID 24527689]; cobalt dichloride [PMID 19376846, 24612858]; copper(II) sulfate [PMID 19549813]; dexamethasone [PMID 28628672]; diazinon [PMID 22964155]; dorsomorphin [PMID 27188386]; entinostat [PMID 26272509, 27188386]; enzyme inhibitor [PMID 23301498]; epalrestat [PMID 32367058]; fenbuconazole [PMID 15942997].
SORD is affected by formaldehyde [PMID 23649840]; genistein [PMID 15378649]; indometacin [PMID 28628672]; isotretinoin [PMID 20436886]; ivermectin [PMID 32959892]; methylarsonous acid [PMID 23487506]; ochratoxin A [PMID 22124623]; ozone [PMID 35430440]; panobinostat [PMID 26272509, 27188386]; paracetamol [PMID 29067470]; pentanal [PMID 26079696]; perfluorononanoic acid [PMID 32588087]; potassium chromate [PMID 22714537]; sodium arsenite [PMID 29301061, 29361514, 34032870]; sunitinib [PMID 31533062]; tert-butyl hydroperoxide [PMID 15336504]; trichostatin A [PMID 24935251]; valproic acid [PMID 23179753, 24383497, 24935251, 25192806, 26272509, 27188386 and 1 more]; zinc sulfate [PMID 19013360].